Pathway figure: Main signal pathways of YTHDF2 in human cancers
Paper: The roles and mechanisms of YTH domain-containing proteins in cancer development and progression. Shuiping Liu, et al. Am J Cancer Res. 2020;10(4):1068-1084. PMC7191095, F3
Text mining of the figure suggests these Homo sapiens genes: YTHDF2, CDH1, CDH2, EGFR, NDUFA13, METTL3, AN, MAP2K4, SOCS2, IL1B, CAPS

Caption: The main signal pathways of YTHDF2 in human cancers. YTHDF2 regulates cancer cell cycle progression, cell proliferation, migration and invasion, and inflammatory response through different signal pathway.
